Signed signalling graph, receptors to effectors. Organism: Homo sapiens.

WTIP (any of WTIP, AJUBA, LIMD1) inhibits (-) SAV1; LATS2
PPP2CA (any of PPP2CA, PPP2CB, PPP2R1A, PPP2R1B, PPP2R2A, PPP2R2B, PPP2R2C, PPP2R2D) activates (+) YAP1
PPP2CA (any of PPP2CA, PPP2CB, PPP2R1A, PPP2R1B, PPP2R2A, PPP2R2B, PPP2R2C, PPP2R2D) inhibits (-) STK3
SMAD7 YAP1 inhibits (-) TGFBR1; SMAD2 SMAD4
CTNNA1 (any of CTNNA1, CTNNA2, CTNNA3) activates (+) YWHAQ YAP1
YWHAQ YAP1 (any of YWHAQ, YWHAB, YWHAE, YWHAG, YWHAH, YWHAZ, YAP1, WWTR1) activates (+) Host-virus interaction / Transcription regulation
RASSF1 activates (+) STK3
PPP1CA TP53BP2 (any of PPP1CA, PPP1CB, PPP1CC, TP53BP2) activates (+) YAP1
WWC1 NF2 FRMD6 (any of WWC1, NF2, FRMD6, FRMD1) activates (+) STK3
LLGL2 SCRIB DLG1 (any of LLGL2, LLGL1, SCRIB, DLG1, DLG2, DLG3, DLG4) inhibits (-) YAP1
ACTB (any of ACTB, ACTG1) activates (+) STK3
102800317 (any of TPTEP2-CSNK1E, CSNK1D, CSNK1E) inhibits (-) YAP1
FBXW11 (any of FBXW11, BTRC) inhibits (-) YAP1
TGFB1 (any of TGFB1, TGFB2, TGFB3) activates (+) TGFBR1
TGFBR1 (any of TGFBR1, TGFBR2) activates (+) SMAD2 SMAD4
SMAD2 SMAD4 (any of SMAD2, SMAD3, SMAD4) activates (+) YAP1 SMAD2 SMAD4; BMPR1A
WNT16 (any of WNT16, WNT4, WNT1, WNT2, WNT3, WNT5A, WNT6, WNT7A, WNT7B, WNT8A, WNT8B, WNT10B, WNT11, WNT2B, WNT9A, WNT9B, WNT10A, WNT5B, WNT3A) activates (+) FZD10
FZD10 (any of FZD10, FZD2, FZD5, FZD3, FZD1, FZD4, FZD6, FZD7, FZD8, FZD9) activates (+) 102800317 DVL1
WWTR1 YWHAQ (any of WWTR1, YWHAQ, YWHAB, YWHAE, YWHAG, YWHAH, YWHAZ) inhibits (-) 102800317 DVL1
102800317 DVL1 (any of TPTEP2-CSNK1E, CSNK1D, CSNK1E, DVL1, DVL2, DVL3) inhibits (-) GSK3B
GSK3B inhibits (-) CTNNB1 APC2 AXIN1
CTNNB1 APC2 AXIN1 (any of CTNNB1, APC2, APC, AXIN1, AXIN2) activates (+) CTNNB1
CTNNB1 activates (+) LEF1 TEAD1 YAP1
GDF7 (any of GDF7, AMH, BMP8A, GDF6, BMP2, BMP4, BMP5, BMP6, BMP7, BMP8B, GDF5) activates (+) BMPR1A
BMPR1A (any of BMPR1A, BMPR1B, BMPR2) activates (+) SMAD1 SMAD4
SMAD1 SMAD4 activates (+) SMAD1 SMAD4 YAP1
RASSF6 inhibits (-) STK3
STK3 activates (+) MOB1A; LATS2
LATS2 (any of LATS2, LATS1) inhibits (-) YAP1
YAP1 (any of YAP1, WWTR1) activates (+) TEAD1 YAP1; YAP1 TP73; YAP1 SMAD2 SMAD4; LEF1 TEAD1 YAP1; SMAD1 SMAD4 YAP1; YAP1
YAP1 (any of YAP1, WWTR1) activates (+) BIRC5; AREG; ITGB2; AFP; FGF1
FGF1 activates (+) Angiogenesis
ITGB2 activates (+) Cell adhesion
BIRC5 activates (+) Transcription regulation
SMAD1 SMAD4 YAP1 activates (+) ID1; ID2
ID2 activates (+) Transcription regulation
ID1 activates (+) Transcription regulation
LEF1 TEAD1 YAP1 (any of LEF1, TCF7, TCF7L2, TCF7L1, TEAD1, TEAD4, TEAD3, TEAD2, YAP1) activates (+) AXIN1; NKD1; MYC; CCND1; SOX2; SNAI2; BIRC2
BIRC2 (any of BIRC2, BIRC5) activates (+) Transcription regulation
SNAI2 activates (+) Transcription regulation
SOX2 activates (+) Transcription regulation
CCND1 (any of CCND1, CCND2, CCND3) activates (+) Transcription regulation / Cell division
MYC activates (+) Transcription regulation
NKD1 activates (+) Wnt signaling pathway
AXIN1 (any of AXIN1, AXIN2) activates (+) Wnt signaling pathway
YAP1 SMAD2 SMAD4 (any of YAP1, WWTR1, SMAD2, SMAD3, SMAD4) activates (+) SMAD7; SERPINE1; CTGF
CTGF activates (+) DNA synthesis
SMAD7 activates (+) Transcription regulation
YAP1 TP73 (any of YAP1, WWTR1, TP73) activates (+) BBC3
BBC3 activates (+) Apoptosis
TEAD1 YAP1 (any of TEAD1, TEAD4, TEAD3, TEAD2, YAP1, WWTR1) activates (+) CTGF; GLI2
GLI2 activates (+) Transcription regulation

Genes (142): ACTB, ACTG1, AFP, AJUBA, AMH, APC, APC2, AREG, AXIN1, AXIN2, BBC3, BIRC2, BIRC5, BMP2, BMP4, BMP5, BMP6, BMP7, BMP8A, BMP8B, BMPR1A, BMPR1B, BMPR2, BTRC, CCN2, CCND1, CCND2, CCND3, CSNK1D, CSNK1E, CTNNA1, CTNNA2, CTNNA3, CTNNB1, DLG1, DLG2, DLG3, DLG4, DVL1, DVL2, DVL3, FBXW11, FGF1, FRMD1, FRMD6, FZD1, FZD10, FZD2, FZD3, FZD4, FZD5, FZD6, FZD7, FZD8, FZD9, GDF5, GDF6, GDF7, GLI2, GSK3B, ID1, ID2, ITGB2, LATS1, LATS2, LEF1, LIMD1, LLGL1, LLGL2, MOB1A, MOB1B, MYC, NF2, NKD1, PPP1CA, PPP1CB, PPP1CC, PPP2CA, PPP2CB, PPP2R1A, PPP2R1B, PPP2R2A, PPP2R2B, PPP2R2C, PPP2R2D, RASSF1, RASSF6, SAV1, SCRIB, SERPINE1, SMAD1, SMAD2, SMAD3, SMAD4, SMAD7, SNAI2, SOX2, STK3, TCF7, TCF7L1, TCF7L2, TEAD1, TEAD2, TEAD3, TEAD4, TGFB1, TGFB2, TGFB3, TGFBR1, TGFBR2, TP53BP2, TP73, TPTEP2-CSNK1E, WNT1, WNT10A, WNT10B, WNT11, WNT16, WNT2, WNT2B, WNT3, WNT3A, WNT4, WNT5A, WNT5B, WNT6, WNT7A, WNT7B, WNT8A, WNT8B, WNT9A, WNT9B, WTIP, WWC1, WWTR1, YAP1, YWHAB, YWHAE, YWHAG, YWHAH, YWHAQ, YWHAZ

Pathway: Hippo signaling pathway